Mlst8 (MGI:MGI:1929514)
GO-CAM causal activity model. Organism: Mus musculus.

Annotated activities:
- Mlst8 acts causally upstream of or within positive regulation of actin filament polymerization [PMID 15467718]
- Mlst8 acts causally upstream of or within positive regulation of peptidyl-tyrosine phosphorylation [PMID 15467718]
- Mlst8 acts causally upstream of or within regulation of GTPase activity [PMID 15467718]
Other statements:
- Mlst8 (part of TORC1 complex) [PMID 15467718]
- Mlst8 (part of TORC2 complex) [PMID 15467718]